CHPF2: pathway-derived functional interactions
Reactome functional interaction network. Organism: Homo sapiens.

- CHPF2 acts on [catalysis] BCAN, BGN, CSPG4, CSPG5, DCN, NCAN, VCAN.